Mettl6, methyltransferase like 6 (Mus musculus)
===============================================

Lipid-related gene in the LIPID MAPS Proteome Database (LMP006418). Gene ID 67011. UniProt Q8BVH9.

Synonyms: 1600013P15Rik; AI467521; AU020711
Alternate names: methyltransferase-like protein 6
Map Location: 14 B 14
EC Number: 2.1.1.-
Function: Probable methyltransferase. {ECO:0000250}.
Similarity: Belongs to the methyltransferase superfamily. METL family. {ECO:0000305}.
GO function: methyltransferase activity (IEA)
Domains: Methyltransferase-like; Methyltransferase type 12; S-adenosyl-L-methionine-dependent methyltransferase